Biosynthetic pathway of bergenin
Unravelling and reconstructing the biosynthetic pathway of bergenin. Ruiqi Yan, et al. Nat Commun. 2024;15(NA). PMC11053098, F1

a Proposed biosynthetic pathway from GA (2) to bergenin (1) in A. japonica. Dashed arrows represent the unclear steps. b The designed de novo artificial biosynthesis of bergenin from glucose in Escherichia coli. The reconstructed biosynthetic pathway mainly contains GA-producing module, OMT-CGT module and donor-supplying module. GA, gallic acid (2); 4-OMGA, 4-O-methyl gallic acid (3); 4-OMGA-Glc, 4-O-methyl gallic acid 2-C-β-D-glycoside (4); GA-Glc, gallic acid 2-C-β-D-glycoside (5); G6P, glucose-6-phosphate; PEP, phosphoenolpyruvate; E4P, erythrose 4-phosphate; DAHP, 3-deoxy-D-arabino-heptulosonate-7-phosphate; 4-HBA, 4-hydroxybenzoic acid; 3,4-DHBA, 3,4-dihydroxybenzoic acid; UbiC, chorismate lyase; PobA**, p-hydroxybenzoate hydroxylase with Y385F and T294A mutation; 2-CGT, 2-C-glycosyltransferase; 4-OMT, 4-O-methyltransferase; UDP-Glc, uridine diphosphate glucose; SAM, S-adenosyl methionine
